MNXR199155: reaction in the MetaNetX namespace

Reaction: NADH + (S)-eriodictyol + H(+) = 3-Hydroxyphloretin + NAD(+)
Mass and charge balanced.
Compounds:
- NADH (MNXM10; chebi:57945), C21H27N7O14P2, charge -2, SMILES NC(=O)C1=CN([C@@H]2O[C@H](COP(=O)([O-])OP(=O)([O-])OC[C@H]3O[C@@H](N4C=NC5=C4N=CN=C5N)[C@H](O)[C@@H]3O)[C@@H](O)[C@H]2O)C=CC1
- (S)-eriodictyol (MNXM1326; chebi:28412), C15H12O6, charge 0, SMILES O=C1C[C@@H](C2=CC(O)=C(O)C=C2)OC2=C1C(O)=CC(O)=C2
- H(+) (MNXM1; mnx:PROTON), H, charge 1, SMILES [H+]
- 3-Hydroxyphloretin (MNXM23351; chebi:174757), C15H14O6, charge 0, SMILES O=C(CCC1=CC(O)=C(O)C=C1)C1=C(O)C=C(O)C=C1O
- NAD(+) (MNXM8; chebi:57540), C21H26N7O14P2, charge -1, SMILES NC(=O)C1=CC=C[N+]([C@@H]2O[C@H](COP(=O)([O-])OP(=O)([O-])OC[C@H]3O[C@@H](N4C=NC5=C4N=CN=C5N)[C@H](O)[C@@H]3O)[C@@H](O)[C@H]2O)=C1

The same reaction in each source database:
- KEGG R13072: Eriodictyol + NADH + H+ <=> 3-Hydroxyphloretin + NAD+
